# L-methionine methanethiol-lyase (deaminating;2-oxobutanoate-forming)
KEGG reaction R00654

## Equation
L-Methionine + H2O <=> Methanethiol + Ammonia + 2-Oxobutanoate

## Compounds
* H2O (C00001, H2O)
* Ammonia (C00014, NH3)
* L-Methionine (C00073, C5H11NO2S)
* 2-Oxobutanoate (C00109, C4H6O3)
* Methanethiol (C00409, CH4S)

## Substrate-product pairs
* L-Methionine / Methanethiol (RC00196)
* L-Methionine / 2-Oxobutanoate (RC00348)

## Pathways
* Cysteine and methionine metabolism (map00270)
* Metabolic pathways (map01100)

## Enzymes
* methionine gamma-lyase (EC 4.4.1.11)

## Orthologs
* methionine-gamma-lyase (K01761): Arabidopsis MGL

## Comment
* multi-step reaction (see R08635+R08637)

## Cross-references
* RHEA: 23803
